TINCR (Homo sapiens): relations recorded in Comparative Toxicogenomics Database
Pathway Commons computed the links between genes from records about chemicals. Many just mean that two genes share a chemical or a treatment in the cited papers.

TINCR has its expression controlled by NOG [PMID 27188386].
TINCR is affected by Arsenic Trioxide [PMID 20458559]; CGP 52608 [PMID 28238834]; Copper [PMID 20971185]; Monomethyl phthalate [PMID 29385630]; aflatoxin B1 [PMID 21641981]; aristolochic acid A [PMID 33212167]; atrazine [PMID 22378314]; benzo[a]pyrene [PMID 27901495]; butanal [PMID 26079696]; cadmium dichloride [PMID 26472689]; cisplatin [PMID 27392435]; disodium selenite [PMID 18175754]; dorsomorphin [PMID 27188386]; entinostat [PMID 27188386]; mercury dibromide [PMID 26272509, 27188386]; p-chloromercuribenzoic acid [PMID 27188386]; phenylmercury acetate [PMID 26272509, 27188386]; propanal [PMID 26079696]; propofol [PMID 35238236]; valproic acid [PMID 23179753, 24383497, 27188386, 29154799].
TINCR is in a complex with RORA.